Pathway figure: STAT3 signaling pathway
Paper: Natural Sesquiterpene Lactones Enhance Chemosensitivity of Tumor Cells through Redox Regulation of STAT3 Signaling. Elena Butturini, et al. Oxid Med Cell Longev. 2019;2019:4568964. PMC6855087, F1

Caption: STAT3 signaling pathway. p-STAT3: phosphorylated STAT3; p-JAKs: phosphorylated JAKs; SOCS: suppressor of cytokine signaling proteins; PIAS: protein inhibitors of activated STATs; PTPs: protein tyrosine phosphatases.
